One subsystem of OptFlux repository model iCyh755, a genome-scale metabolic model of an organism that the file does not name: 1 reaction and 1 gene.
The model file names no subsystems; reactions are grouped by the subsystem or pathway that their identifiers have in BiGG, VMH, KEGG or MetaCyc, so a group may be only a fragment of its pathway.

1. rxn11742, EC 1.1.1.153
   2 H+ + 2 NADPH + 6-Pyruvoyltetrahydropterin → 2 NADP + Tetrahydrobiopterin  (cytosol)
   Genes: Cyan8802_0938

Subsystem: erythro-tetrahydrobiopterin biosynthesis I